MNXR164712: reaction in the MetaNetX namespace

Reaction: Chaxamycin A, rel- (MNXM103722) + 2 a reduced ferredoxin [iron-sulfur] cluster (MNXM169) + 2 H(+) (MNXM1) + O2 (MNXM735438) = Chaxamycin C, rel- (MNXM103724) + 2 an oxidized ferredoxin [iron-sulfur] cluster (MNXM178) + H2O (WATER)
Mass and charge balanced.
Compounds:
- Chaxamycin A, rel- (MNXM103722; chebi:69809), C35H45NO10, charge 0, SMILES CC1=C(O)C2=C3C(=O)C(C)=C(NC(=O)/C=C\C=C\[C@H](C)[C@H](O)[C@@H](C)[C@@H](O)[C@@H](C)[C@H](O)[C@H](C)[C@@H](O)[C@@H](C)/C=C(\C)C2=O)C(=O)C3=C1O
- a reduced ferredoxin [iron-sulfur] cluster (MNXM169; metacycM:Reduced-ferredoxins), Fe2S2*8, charge 1, SMILES [*][*][Fe+2]1([*][*])[S-2][Fe+3]([*][*])([*][*])[S-2]1
- H(+) (MNXM1; mnx:PROTON), H, charge 1, SMILES [H+]
- O2 (MNXM735438; chebi:15379), O2, charge 0, SMILES O=O
- Chaxamycin C, rel- (MNXM103724; chebi:69811), C35H45NO11, charge 0, SMILES CC1=C(O)C2=C3C(=O)C(C)=C(NC(=O)/C=C\C=C\[C@H](C)[C@H](O)[C@@H](C)[C@@H](O)[C@@H](C)[C@H](O)[C@H](C)[C@@H](O)[C@@H](CO)/C=C(\C)C2=O)C(=O)C3=C1O
- an oxidized ferredoxin [iron-sulfur] cluster (MNXM178; metacycM:Oxidized-ferredoxins), Fe2S2*8, charge 2, SMILES [*][*][Fe+3]1([*][*])[S-2][Fe+3]([*][*])([*][*])[S-2]1
- H2O (WATER; mnx:WATER), H2O, charge 0, SMILES [H]O[H]
EC numbers: 1.14.15

The same reaction in each source database:
- MetaCyc RXN-20292: chaxamycin A + dioxygen + 2 a reduced ferredoxin [iron-sulfur] cluster + 2 H+ => chaxamycin C + H2O + 2 an oxidized ferredoxin [iron-sulfur] cluster
